MNXR151840: UDP-N-acetylmuramoyl-L-alanyl-gamma-D-glutamyl-L-lysyl-D-alanyl-D-alanine carboxypeptidase

Reaction: D-alanine (MNXM1105731) + UDP-N-acetyl-alpha-D-muramoyl-L-alanyl-gamma-D-glutamyl-L-lysyl-D-alanine (MNXM91324) = UDP-N-acetylmuramoyl-L-alanyl-D-glutamyl-L-lysyl-D-alanyl-D-alanine (MNXM740296) + H2O (WATER)
Not balanced or not checked.
Compounds:
- D-alanine (MNXM1105731; chebi:57416), C3H7NO2, charge 0, SMILES C[C@@H]([NH3+])C(=O)[O-]
- UDP-N-acetyl-alpha-D-muramoyl-L-alanyl-gamma-D-glutamyl-L-lysyl-D-alanine (MNXM91324; chebi:232760), C37H57N8O25P2, charge -3, SMILES CC(=O)N[C@H]1[C@@H](OP(=O)([O-])OP(=O)([O-])OC[C@H]2O[C@@H](N3C=CC(=O)NC3=O)[C@H](O)[C@@H]2O)O[C@H](CO)[C@@H](O)[C@@H]1O[C@H](C)C(=O)N[C@@H](C)C(=O)N[C@H](CCC(=O)N[C@@H](CCCC[NH3+])C(=O)N[C@H](C)C(=O)[O-])C(=O)[O-]
- UDP-N-acetylmuramoyl-L-alanyl-D-glutamyl-L-lysyl-D-alanyl-D-alanine (MNXM740296; seedM:cpd02943)
- H2O (WATER; mnx:WATER), H2O, charge 0, SMILES [H]O[H]
EC numbers: 3.4.17.8 (muramoylpentapeptide carboxypeptidase)

The same reaction in each source database:
- ModelSEED rxn06744 (UDP-N-acetylmuramoyl-L-alanyl-gamma-D-glutamyl-L-lysyl-D-alanyl-D-alanine carboxypeptidase; R04611): H2O + UDP-N-acetylmuramoyl-L-alanyl-D-glutamyl-L-lysyl-D-alanyl-D-alanine = D-Alanine + UDP-N-acetylmuramoyl-L-alanyl-D-glutamyl-L-lysyl-D-alanine
